MNXR196902: reaction in the MetaNetX namespace

Reaction: L-alanin-3-yl L-histidin-5-yl sulfoxide (MNXM1100963) = mercaptohistidine (MNXM1363709) + pyruvate (MNXM23) + H2O (WATER)
Not balanced or not checked.
Compounds:
- L-alanin-3-yl L-histidin-5-yl sulfoxide (MNXM1100963; chebi:82728), C9H14N4O5S, charge 0, SMILES [NH3+][C@@H](CC1=C(S(=O)C[C@H]([NH3+])C(=O)[O-])NC=N1)C(=O)[O-]
- mercaptohistidine (MNXM1363709; seedM:cpd35072), C6H9N3O2S, charge 0, SMILES [NH3+][C@@H](CC1N=CNC1=S)C(=O)[O-]
- pyruvate (MNXM23; chebi:15361), C3H3O3, charge -1, SMILES CC(=O)C(=O)[O-]
- H2O (WATER; mnx:WATER), H2O, charge 0, SMILES [H]O[H]

The same reaction in each source database:
- ModelSEED rxn45150: L-alanin-3-yl L-histidin-5-yl S-oxide = H2O + Pyruvate + mercaptohistidine
